Ortholog: type III secretion protein S
KEGG ortholog K03227
Symbol: yscS, sctS, hrcS, ssaS

## Pathways
* Bacterial secretion system (map03070)

## Modules
* EHEC/EPEC pathogenicity signature, T3SS and effectors (M00542)
* Xanthomonas spp. pathogenicity signature, T3SS and effectors (M00660)

## Functional classification
* KEGG Orthology (KO) > Brite Hierarchies > Protein families: signaling and cellular processes > Secretion system
* Secretion system > Type III secretion system > Type III secretion core apparatus

## Genes in model organisms
* Pseudomonas aeruginosa PAO1: PA1692

## Cross-references
* COG: COG1987
* TC: 3.A.6.1 3.A.6.3

## References
* Bergman T et al. The lcrB (yscN/U) gene cluster of Yersinia pseudotuberculosis is involved in Yop secretion and shows high homology to the spa gene clusters of Shigella flexneri and Salmonella typhimurium. J Bacteriol 176:2619-26 (1994) PMID:8169210
